The ER Reticulon-containing Desmotubule Plasmodesmata (ERDP) Family (TC 2.B.127)

Transporter Classification Database family. Class 2: Electrochemical Potential-driven Transporters; subclass 2.B: Nonribosomally synthesized porters.

The ER Reticulon-containing Desmotubule Plasmodesmata (ERDP) Family Plant reticulon (RTN) proteins are capable of constricting membranes and are vital for creating and maintaining tubules in the endoplasmic reticulum (ER), making them prime candidates for the formation of the desmotubule in plasmodesmata (PD). RTN3 and RTN6 have previously been detected in an Arabidopsis PD proteome and have been shown to be present in primary PD at cytokinesis. It has been suggested that RTN proteins form protein complexes with proteins in the PD plasma membrane and desmotubule to stabilize the desmotubule constriction and regulate the PD aperture. Viral movement proteins (vMPs) enable the transport of viruses through the PD and can be ER-integral membrane proteins or interact with the ER. Some vMPs can themselves constrict ER membranes or localize to RTN-containing tubules; RTN proteins and vMPs could be functionally linked or potentially interact. Tilsner and Kriechbaumer 2022 showed that different vMPs are capable of interacting with RTN3 and RTN6 in a membrane yeast two-hybrid assay, coimmunoprecipitation, and Förster resonance energy transfer measured by donor excited-state fluorescence lifetime imaging microscopy. Furthermore, coexpression of the vMP CMV-3a and RTN3 results in either the vMP or the RTN changing subcellular localization and reduces the ability of CMV-3a to open PD, further indicating interactions between the two proteins. See also TC# 8.A.124.1.3 for the CMV-3a viral Movement protein and its functions.